Organism: multiple species (generic pathway)

Steps (the source gives no order; links and order are inferred where one step's product is used by another):

Reaction 1: State transition
Reaction: pantothenate + ATP => ADP + 4-phosphopantothenate
Enzyme or catalyst: Pantothenate kinase
Where:
  Pantothenate kinase: family of Homo sapiens PANK2, PANK3, PANK1, PANK4; Anopheles gambiae AGAP010073; Arabidopsis thaliana AT4G35360, PANK2; Aspergillus nidulans FGSC A4 ANIA_09446; Bos taurus PANK1, PANK3, PANK2, PANK4; Caenorhabditis briggsae A0AAE9J060; Caenorhabditis elegans pnk-4, pnk-1; Drosophila melanogaster CG5828, fbl; Macaca mulatta PANK1, PANK4, PANK2; Mus musculus Pank3, Pank1, Pank4, Pank2; Pan troglodytes PANK1, PANK2, PANK3; Rattus norvegicus Pank1, Pank2, Pank4; Saccharomyces cerevisiae S288C CAB1; Schizosaccharomyces pombe 972h- SPBC4B4.01c
Followed by: step 2

Reaction 2: State transition
Reaction: 4-phosphopantothenate + CTP + cysteine => PPi + CMP + 4-phospho-N-pantothenoylcysteine
Enzyme or catalyst: Pantothenate cysteine ligase
Where:
  Pantothenate cysteine ligase: family of Homo sapiens PPCS; Aquifex aeolicus VF5 dfp; Bacillus subtilis subsp. subtilis str. 168 coaBC; Bacteroides thetaiotaomicron VPI-5482 coaBC; Deinococcus radiodurans R1 = ATCC 13939 = DSM 20539 coaBC; Fusobacterium nucleatum subsp. nucleatum ATCC 25586 coaBC; Gloeobacter violaceus PCC 7421 coaBC; Leptospira interrogans serovar Lai str. 56601 dfp, LA_3936; Macaca mulatta PPCS; Methanosarcina acetivorans C2A dfp; Mus musculus Ppcs; Rattus norvegicus Ppcs; Rhodopirellula baltica SH 1 RB7087; Streptomyces coelicolor A3(2) coaBC; Thermotoga maritima MSB8 coaBC
Followed by: step 3

Reaction 3: State transition
Reaction: 4-phospho-N-pantothenoylcysteine => pantetheine-4-phosphate + CO2
Enzyme or catalyst: Pantothenoylcysteine decarboxylase
Where:
  Pantothenoylcysteine decarboxylase: family of Aquifex aeolicus VF5 dfp; Arabidopsis thaliana HAL3B, HAL3A; Bacillus subtilis subsp. subtilis str. 168 coaBC; Bacteroides thetaiotaomicron VPI-5482 coaBC; Deinococcus radiodurans R1 = ATCC 13939 = DSM 20539 coaBC; Fusobacterium nucleatum subsp. nucleatum ATCC 25586 coaBC; Gloeobacter violaceus PCC 7421 coaBC; Leptospira interrogans serovar Lai str. 56601 dfp, LA_3936; Methanosarcina acetivorans C2A dfp; Rhodopirellula baltica SH 1 RB7087; Streptomyces coelicolor A3(2) coaBC; Thermotoga maritima MSB8 coaBC
Followed by: step 4

Reaction 4: State transition
Reaction: pantetheine-4-phosphate + ATP => PPi + dephospho-Coenzyme-A
Enzyme or catalyst: Pantetheine-phosphate adenyltransferase
Where:
  Pantetheine-phosphate adenyltransferase: family of Aquifex aeolicus VF5 coaD; Bacillus subtilis subsp. subtilis str. 168 coaD; Bacteroides thetaiotaomicron VPI-5482 coaD; Deinococcus radiodurans R1 = ATCC 13939 = DSM 20539 coaD; Fusobacterium nucleatum subsp. nucleatum ATCC 25586 coaD; Gloeobacter violaceus PCC 7421 coaD; Leptospira interrogans serovar Lai str. 56601 coaD; Methanosarcina acetivorans C2A coaD; Rhodopirellula baltica SH 1 coaD; Streptomyces coelicolor A3(2) coaD; Thermotoga maritima MSB8 coaD
Followed by: step 5

Reaction 5: State transition
Reaction: ATP + dephospho-Coenzyme-A => ADP + Coenzyme-A
Enzyme or catalyst: Dephospho-CoA kinase
Where:
  Dephospho-CoA kinase: family of Homo sapiens DCAKD; Anopheles gambiae 1274567; Aquifex aeolicus VF5 coaE; Arabidopsis thaliana COAE; Bacillus subtilis subsp. subtilis str. 168 coaE; Caenorhabditis briggsae A0AAE9JD91; Caenorhabditis elegans T05G5.5; Deinococcus radiodurans R1 = ATCC 13939 = DSM 20539 coaE; Drosophila melanogaster Dpck; Escherichia coli K-12 coaE; Fusobacterium nucleatum subsp. nucleatum ATCC 25586 A0ABN5J0U3; Mus musculus Dcakd; Mycobacterium tuberculosis H37Rv coaE; Oryza sativa Japonica Group Os01g0360600; Pan troglodytes DCAKD; Pseudomonas aeruginosa PAO1 coaE; Rattus norvegicus Dcakd; Saccharomyces cerevisiae S288C CAB5; Schizosaccharomyces pombe 972h- SPCC14G10.01; Streptomyces coelicolor A3(2) coaE; Synechocystis sp. PCC 6803 substr. Kazusa coaE

Genes (6): DCAKD, PANK1, PANK2, PANK3, PANK4, PPCS

Pathway: Coenzyme A biosynthesis
PANTHER Pathway P02736

The biosynthesis of Coenzyme A. Coenzyme A functions in metabolism as a carrier and transporter of acyl groups.
Website=www.biocyc.org/Ecoli/Pathways/
Reference: Voet and Voet (textbook) Biochemistry